2-amino-3-carboxymuconate-6-semialdehyde decarboxylase (gene ACMSD, UniProt Q0II68, BMDBP00639)

Organism: Bos taurus
Type: enzyme
EC: 4.1.1.45
General function: Involved in aminocarboxymuconate-semialdehyde decarboxy
Specific function: Converts alpha-amino-beta-carboxymuconate-epsilon-semialdehyde (ACMS) to alpha-aminomuconate semialdehyde (AMS). ACMS can be converted non-enzymatically to quinolate (QA), a key precursor of NAD, and a potent endogenous excitotoxin of neuronal cells which is implicated in the pathogenesis of various neurodegenerative disorders. In the presence of ACMSD, ACMS is converted to AMS, a benign catabolite. ACMSD ultimately controls the metabolic fate of tryptophan catabolism along the kynurenine pathway (By similarity).

Reactions
2-Amino-3-carboxymuconic acid semialdehyde => 2-Aminomuconic acid semialdehyde + Carbon dioxide

Pathways
Quinolate metabolism; Secondary metabolite metabolism; Tryptophan Metabolism (SMP0087237)

Associated metabolites
2-Aminomuconic acid semialdehyde; 2-Amino-3-carboxymuconic acid semialdehyde